Endoplasmic Reticulum Stress in Cerebral Ischemia
Mechanism of Endoplasmic Reticulum Stress in Cerebral Ischemia. Yu Han, et al. Front Cell Neurosci. 2021;15:704334. PMC8365026, F3

ER stress-mediated inflammation pathway under cerebral ischemia. Under ischemic state, NF-κB is an essential pivot in the inflammation pathway induced by ER stress. NF-κB is controlled by the activation of AKT and suppression of inhibitory IκB proteins. NF-κB and TNF-α promote each other casing nausea cycle of inflammation response. In addition to NF-κB, the release of inflammatory factors induced by IRE1α-TRAF2-JNK axis is also a crux part of the injury mechanism in cerebral ischemia. Ca2+ overload from the ER through NOX2-dependent, subsequent activation of CaMKII and mitochondria pathway lead to the generation of ROS involving in inflammation response. Reactive microglia are mainly expressed as M1 pro-inflammatory type with Ca2+ overload after I/R injury.

Possible Homo sapiens genes, matched automatically to the figure's text: ATF6, EIF2A, TRAF2
